FNBP1L: pathway-derived functional interactions
Reactome functional interaction network. Organism: Homo sapiens.

- FNBP1L is functionally linked, without direction, to [same complex, shared input] AAK1, ACTR2, ACTR3, ADRB2, AGFG1, AMPH, AP2A1, AP2A2, AP2B1, AP2M1, AP2S1, APOB, AREG, ARPC1A, ARPC2, ARPC3, ARPC4, ARPC5, ARRB1, ARRB2, AVP, AVPR2, BIN1, BTC, CBL, CD3D, CD3G, CD4, CDC42, CFTR, CHRM2, CLTA, CLTB, CLTC, CLTCL1, CTTN, DAB2, DNAJC6, DNM2, DVL2, EGF, EGFR, EPGN, EPN1, EPN2, EPS15, EPS15L1, EREG, FNBP1, FZD4, GAK, GAPVD1, GRB2, HBEGF, HGS, HIP1, HIP1R, HSPA8, IGF2R, IL7R, ITSN1, KIAA0319, LDLR, LDLRAP1, LRP2, M6PR, NECAP1, OCRL, PACSIN2, PICALM, RAB5A, REPS1, REPS2, RPS27A, SCARB2, SGIP1, SH3GL2, SH3KBP1, SLC18A3, SLC2A8, SNX9, STAM, STAM2, STON2, SYNJ1, SYNJ2, SYT1, SYT2, SYT9, TF, TFRC, TGFA, TGOLN2, TRIP10, UBA52, UBB, UBC, VAMP2, VAMP3, VAMP4, VAMP7, VAMP8, WASL, WNT5A.
- FNBP1L is functionally linked, without direction, to [shared input] FCHO1, FCHO2, PIK3C2A.